paclobutrazol
Mus musculus, Comparative Toxicogenomics Database, MeSH C053370

Effects on cell and tissue processes:
- paclobutrazol results in increased fat cell differentiation, in 3T3-L1 Cells (PMID 36951524)
- paclobutrazol results in increased lipid droplet formation, in 3T3-L1 Cells (PMID 36951524)
